Pathway figure: TLR4 signaling pathway
Paper: The Role of Natural Products from Herbal Medicine in TLR4 Signaling for Colorectal Cancer Treatment. Yan Luo, et al. Molecules. 2024 Jun;29(12). PMC11206024, F3
Possible Homo sapiens genes, matched automatically to the figure's text: TIRAP, MYD88, TRAF6, TRAF3, TBK1, IRF3

Caption: TLR4 signaling pathway. (This figure was created with Biorender.com, accessed on 30 January 2024)
